Operon: ykiA
Organism: Escherichia coli K-12 MG1655
Source: RegulonDB 14.5
Location: 408609-408950, forward strand
Promoter sequences: the transcription start is the capital letter

Genes in order:
1. ykiA (b0392): DUF2773 domain-containing protein YkiA

Transcription units:
- ykiA, from promoter ykiAp, start -35 from ykiA, sequence tagcccataataatatttcctttgctgcgattttttcaatttccgatatattcataatttAtcaaggttgatataaatatc; activated by RcsB-BglJ. Weak evidence.
